Reaction: 2-oxocarboxylate:ferredoxin 2-oxidoreductase (decarboxylating, CoA-acylating)
KEGG reaction R10516

Equation:
2-Oxo acid + CoA + 2 Oxidized ferredoxin <=> Acyl-CoA + CO2 + 2 Reduced ferredoxin + 2 H+

Compounds:
CoA (C00010, C21H36N7O16P3S)
CO2 (C00011, CO2)
Acyl-CoA (C00040, C22H35N7O17P3SR)
H+ (C00080, H)
Reduced ferredoxin (C00138)
Oxidized ferredoxin (C00139)
2-Oxo acid (C00161, C2HO3R)

Substrate-product pairs:
CoA / Acyl-CoA (RC00004)

Enzymes:
2-oxoacid oxidoreductase (ferredoxin) (EC 1.2.7.11)

Cross-references:
RHEA: 42319
